Aprepitant
organism not stated, Comparative Toxicogenomics Database, MeSH D000077608

Aprepitant results in decreased activity of protein:
- CYP3A4 (PMID 21112467)
- TACR1 (PMID 18719071)

Interactions in context:
- Aprepitant binds to and results in decreased activity of TACR1 protein (PMID 17389531, 18441096, 21466812)
